Pathway: ubiquinone biosynthesis
Organism: Polaromonas naphthalenivorans (strain CJ2)

Class: Cofactor biosynthesis

Member: 3-demethoxyubiquinol 3-hydroxylase, gene coq7 (Pnap_0646), UniProt A1VJY7, EC 1.14.99.60
  a 5-methoxy-2-methyl-3-(all-trans-polyprenyl)benzene-1,4-diol + AH2 + O2 = a 3-demethylubiquinol + A + H2O [RHEA:50908]
  Cofactors: Fe cation
  Location: Cell membrane; Peripheral membrane protein
  Evidence for the pathway: by sequence model
Member: 4-hydroxybenzoate octaprenyltransferase, gene ubiA (Pnap_0326), UniProt A1VJ21, EC 2.5.1.39
  all-trans-octaprenyl diphosphate + 4-hydroxybenzoate = 4-hydroxy-3-(all-trans-octaprenyl)benzoate + diphosphate [RHEA:27782]
  Cofactors: Mg(2+)
  Location: Cell inner membrane; Multi-pass membrane protein
  Function: Catalyzes the prenylation of para-hydroxybenzoate (PHB) with an all-trans polyprenyl group. Mediates the second step in the final reaction sequence of ubiquinone-8 (UQ-8) biosynthesis, which is the condensation of the polyisoprenoid side chain with PHB, generating the first membrane-bound Q intermediate 3-octaprenyl-4-hydroxybenzoate.
  Evidence for the pathway: by sequence model
